squamocin
Mus musculus, Comparative Toxicogenomics Database, MeSH C059660

Effects on cell and tissue processes:
- squamocin promotes the reaction [Rotenone affects regulation of membrane potential], in T-Lymphocytes, Cells, Cultured (PMID 19442964)
